1-(3-aminopropyl)pyrrolinium (Homo sapiens): relations recorded in HumanCyc
Pathway Commons derived these pairs by rule from the database's reactions. Any PMIDs belong to those reactions, and may not test the pair.

1-(3-aminopropyl)pyrrolinium is produced from N-(3-ammoniopropyl)-4-ammoniobutanal.
1-(3-aminopropyl)pyrrolinium is used to produce 1,5-diazabicyclo[4.3.0]nonane.